Regulated entity: ZFPM1
Type: protein
Organism: Homo sapiens
Identifier: Q8IX07
Protein name: Zinc finger protein ZFPM1

Curated causal relations that act on it:
- GATA1 (Erythroid transcription factor) up-regulates the activity of ZFPM1 by binding.
  Evidence (PMID 21853041; Homo sapiens): GATA-2 induces the expression of GATA-1, which first activates its cofactor FOG-1, and then downregulates GATA-2 cooperatively with FOG-1.